Organism: Homo sapiens
Source: CollecTRI2
Regulator class: other regulator or complex
Content: signed links from curated resources and from text mining of abstracts (ExTRI2); counts in brackets are statements of an increase or a decrease

Targets with no sign in the literature, given a positive sign by the database's default rules (1):
- UPF1 (UPF1 RNA helicase and ATPase): TRRUST; PMID 25053839

Regulator: SMG6 (SMG6 nonsense mediated mRNA decay factor)
